D-Arabinitol 1-phosphate (cpd20922) in ModelSEED biochemistry

formula C5H11O8P, charge -2, mass 232.0; SMILES O=P([O-])([O-])OC[C@@H](O)[C@H](O)[C@H](O)CO; InChIKey VJDOAZKNBQCAGE-UOWFLXDJSA-L

Synonyms: 1-O-phosphonato-D-arabinitol; D-Arabitol 1-phosphate; D-arabinitol 1P; D-arabitol 1-phosphate; D-lyxitol; D-lyxitol 1-phosphate

KEGG C19674; MetaCyc CPD-12079; ChEBI 58566

Formed in:
- H+ [inside] + D-Lyxitol [outside] + PTSH-PHOSPHORYLATED [inside] <=> D-Arabinitol 1-phosphate [inside] + Protein-Histidines [inside] (rxn58563)
Consumed in:
- NAD + D-Arabinitol 1-phosphate <=> NADH + H+ + D-Xylulose5-phosphate (rxn16386, EC 1.1.1.301)